Glutamate Biosynthesis in Helicobacter pylori 26695
Subsystem of iIT341, a genome-scale metabolic model of Helicobacter pylori 26695. It holds 3 reactions and 1 gene.

1. Ornithine transaminase, EC 2.6.1.13
   2-Oxoglutarate + Ornithine => L-Glutamate 5-semialdehyde + L-Glutamate  (cytosol)

2. PUTA3, EC 1.5.1.12, 1.2.1.88
   L-Glutamate 5-semialdehyde + H2O + NAD+ => L-Glutamate + 2 H+ + NADH  (cytosol)
   Genes: HP0056

3. 1-pyrroline-5-carboxylate dehydrogenase, EC 1.5.1.12, 1.2.1.88
   1-Pyrroline-5-carboxylate + 2 H2O + NAD+ => L-Glutamate + H+ + NADH  (cytosol)
   Genes: HP0056